Curated chemical-gene interactions, Comparative Toxicogenomics Database
Organism: organism not stated

Interactions in context:
- [epoxiconazole co-treated with the compound] promotes the reaction [tebuconazole inhibits the reaction [Metribolone results in increased activity of AR protein]] (PMID 20132345)
- [epoxiconazole co-treated with tebuconazole] promotes the reaction [the compound inhibits the reaction [Metribolone results in increased activity of AR protein]] (PMID 20132345)
- the compound binds to and results in decreased activity of AR protein (PMID 20708073)
- [the compound co-treated with tebuconazole] promotes the reaction [epoxiconazole inhibits the reaction [Metribolone results in increased activity of AR protein]] (PMID 20132345)
- the compound inhibits the reaction [Metribolone results in increased activity of AR protein] (PMID 20132345)

Compound: propiconazole (MeSH C045950)
